MNXR158337: Long-Chain-Fatty-Acid Coenzyme A Ligase

Reaction: diphosphate (MNXM11) + H(+) (MNXM1) + AMP (MNXM728294) + All-cis-10,13,16,19-docosatetraenoyl-CoA (MNXM731010) = ATP (MNXM3) + CoA (MNXM727276) + lynenic acid (MNXM744522)
Mass and charge balanced.
Compounds:
- diphosphate (MNXM11; chebi:33019), HO7P2, charge -3, SMILES [H]OP(=O)([O-])OP(=O)([O-])[O-]
- H(+) (MNXM1; mnx:PROTON), H, charge 1, SMILES [H+]
- AMP (MNXM728294; chebi:456215), C10H12N5O7P, charge -2, SMILES NC1=NC=NC2=C1N=CN2[C@@H]1O[C@H](COP(=O)([O-])[O-])[C@@H](O)[C@H]1O
- All-cis-10,13,16,19-docosatetraenoyl-CoA (MNXM731010; biggM:CE4854), C43H66N7O17P3S, charge -4, SMILES CC/C=C\C/C=C\C/C=C\C/C=C\CCCCCCCCC(=O)SCCNC(=O)CCNC(=O)C(O)C(C)(C)COP(=O)([O-])OP(=O)([O-])OCC1O[C@H](N2C=NC3=C2N=CN=C3N)C(O)C1OP(=O)([O-])[O-]
- ATP (MNXM3; chebi:30616), C10H12N5O13P3, charge -4, SMILES NC1=NC=NC2=C1N=CN2[C@@H]1O[C@H](COP(=O)([O-])OP(=O)([O-])OP(=O)([O-])[O-])[C@@H](O)[C@H]1O
- CoA (MNXM727276; chebi:57287), C21H32N7O16P3S, charge -4, SMILES CC(C)(COP(=O)([O-])OP(=O)([O-])OC[C@H]1O[C@@H](N2C=NC3=C2N=CN=C3N)[C@H](O)[C@@H]1OP(=O)([O-])[O-])[C@@H](O)C(=O)NCCC(=O)NCCS
- lynenic acid (MNXM744522; chebi:197291), C22H36O2, charge 0, SMILES CC/C=C\C/C=C\C/C=C\C/C=C\CCCCCCCCC(=O)O

The same reaction in each source database:
- BiGG HMR_0389 (Long-Chain-Fatty-Acid Coenzyme A Ligase): AMP C10H12N5O7P + Diphosphate + All-cis-10,13,16,19-docosatetraenoyl-CoA = ATP C10H12N5O13P3 + Coenzyme A + 10Z,13Z,16Z,19Z-Docosatetraenoic Acid
